Pathway figure: AGS3 up-regulation and cAMP superactivation
Paper: Up-Regulation of AGS3 during Morphine Withdrawal Promotes cAMP  Superactivation via Adenylyl Cyclase 5 and 7 in Rat Nucleus Accumbens/Striatal  Neurons. Peidong Fan, et al. Mol Pharmacol. 2009 Sep;76(3):526-533. PMC2730385, Fig. 5

Caption: Schematic representation of AGS3 up-regulation and cAMP superactivation. I, withdrawal removes the inhibitory effect of morphine and enables adenosine to increase the basal cAMP levels. This increase in cAMP is sufficient to activate PKA and up-regulate AGS3 expression. II, increased AGS3 binds to Gαi-GDP and inactivate the Gαisignaling, further enhancing cAMP levels. III, unrestrained enhancement of cAMP/PKA signaling activates the PLC/PKC system to stimulate AC5 and AC7, ultimately leading to cAMP superactivation. Red arrows indicate cAMP superactivation pathway.
